Caption: Overview of the tetrapyrrole biosynthesis pathway with its substrates, major intermediates and products. Number of enzyme reactions for each branch is indicated.
Paper: The tetrapyrrole biosynthetic pathway and its regulation in Rhodobacter capsulatus. Sébastien Zappa, et al. Adv Exp Med Biol. ;675:229-250. PMC2883787, F1
Pathway figure: Overview of the tetrapyrrole biosynthesis pathway with its substrates, major intermediates and products
